High salt or sodium ions on immune cells in the tumor microenvironment
Recent advances in the role of high-salt diet in anti- and pro-cancer progression. Shiwei Tang, et al. Front Immunol. 2025;16(NA). PMC11814453, F2

Effects of high salt or sodium ions on immune cells in the tumor microenvironment. HSD induced M1-type macrophages and inhibited M2-type macrophages by increasing the release of NO, TNF-α, and IL-1β, hindering mitochondrial metabolism in M2-type macrophages and the AKT/mTOR signaling pathway. HSD decreased the sensitivity of NK cells to IL-15 and the expression of self-cd122, hindering the proliferation, activation, and function of NK cells. In another study, HSD was able to increase Bifidobacteria colonization into tumors and increase their anti-tumor capacity. HSD promotes DC maturation and enhances their secretion of pro-inflammatory cytokines via P38/MAPK-STAT1, epithelial sodium channel (ENaC). HSD enhances the anti-tumor capacity of CD8+ cells, and the CD4+ subset, Th17 is increased in response to HSD. Th17 has different roles depending on the disease background. HSD facilitated the conversion of M-MDSC to pro-inflammatory and anti-tumor phenotypes, and alleviated the inhibitory effect of PMN-MDSCs on T cell function

Candidate Homo sapiens genes, from OCR of the figure and alias matching: STAT6, MTOR, NLRC4, NLRP3, GZMB, LTA, BATF3, TLR4, NOS2, ARG1, STAT3
